tryptophan synthase (EC 4.2.1.20): catalytic mechanism

Tryptophan synthase is able to catalyse the last two steps in the synthesis of tryptophan in bacteria, plants and fungi (but not in animals, where it is an essential component of the diet). It consists of two catalytically active subunits and was the first enzyme for which a product formed at one site was demonstrated to be intramolecularly transferred to another site. The alpha subunit catalyses the cleavage of indolyl-glycerol-3-phosphate to give indole and 3-phosphoglyceraldehyde. Indole is then transferred to the beta subunit where it combines with L-serine to form tryptophan. This reaction is PLP-dependent. Inhibitors of the alpha subunit are easy to design, meaning this enzyme represents a useful target for herbicides.
Reference protein: Tryptophan synthase alpha chain, trpA (P00929) of Salmonella typhimurium (strain LT2 / SGSC1412 / ATCC 700720); Tryptophan synthase beta chain, trpB (P0A2K1) of Salmonella typhimurium (strain LT2 / SGSC1412 / ATCC 700720)
Reaction: (1S,2R)-1-C-(indol-3-yl)glycerol 3-phosphate(2-) (CHEBI:58866) + L-serinate (CHEBI:32836) => L-tryptophanate (CHEBI:32702) + water (CHEBI:15377) + D-glyceraldehyde 3-phosphate(2-) (CHEBI:59776)

Catalytic residues:
- Glu49 (Glu49 in PDB 1a50 chain A, CATH 3.20.20.70): hydrogen bond acceptor, proton acceptor, proton donor
- Asp60 (Asp60 in PDB 1a50 chain A, CATH 3.20.20.70): hydrogen bond acceptor
- Lys87 (Lys87 in PDB 1a50 chain B, CATH 3.40.50.1100): electron pair acceptor, electron pair donor, nucleofuge, nucleophile, proton acceptor, proton donor
- Glu109 (Glu109 in PDB 1a50 chain B, CATH 3.40.50.1100): 
- Tyr175 (Tyr175 in PDB 1a50 chain A, CATH 3.20.20.70): hydrogen bond donor
- Ser377 (Ser377 in PDB 1a50 chain B, CATH 3.40.50.1100): hydrogen bond donor
- Ser233 (Ser233 in PDB 1a50 chain A, CATH 3.20.20.70): hydrogen bond donor
- Ser235 (Ser235 in PDB 1a50 chain A, CATH 3.20.20.70): hydrogen bond donor
- Thr183 (Thr183 in PDB 1a50 chain A, CATH 3.20.20.70): hydrogen bond donor
- Tyr102 (Tyr102 in PDB 1a50 chain A, CATH 3.20.20.70): hydrogen bond donor
- Tyr173 (Tyr173 in PDB 1a50 chain A, CATH 3.20.20.70): hydrogen bond donor
- Thr190 (Thr190 in PDB 1a50 chain B, CATH 3.40.50.1100): hydrogen bond donor
- Ser235 (Ser235 in PDB 1a50 chain B, CATH 3.40.50.1100): hydrogen bond donor
- Asn236 (Asn236 in PDB 1a50 chain B, CATH 3.40.50.1100): hydrogen bond donor
- Ser351 (Ser351 in PDB 1a50 chain B, CATH 3.40.50.1100): hydrogen bond donor
- Thr110 (Thr110 in PDB 1a50 chain B, CATH 3.40.50.1100): hydrogen bond donor
- Gly234 (Gly234 in PDB 1a50 chain A, CATH 3.20.20.70), main-N: hydrogen bond donor
- Gly232 (Gly232 in PDB 1a50 chain B, CATH 3.40.50.1100), main-N: hydrogen bond donor
- Gly233 (Gly233 in PDB 1a50 chain B, CATH 3.40.50.1100), main-N: hydrogen bond donor
- Gly234 (Gly234 in PDB 1a50 chain B, CATH 3.40.50.1100), main-N: hydrogen bond donor

Mechanism proposal 1 (rating 3 of 3): The reaction takes place at two different sites, the α-site and β-site. The product from the alpha site is transferred through a tunnel to the beta site. The α-active site catalyses the reversible formation of G3P and indole from IGP. The mechanism starts with protonation of the indole ring by Glu49 forming a charged reaction intermediate. The anion Glu49 abstracts a proton from the intermediate, triggering C-C bond cleavage to give indole and G3P. The indole molecule is transferred to the β-active site of the TSase. In the β-active site, the catalytic activity requires a PLP cofactor which is covalently bound to an active site Lys. When the L-Ser substrate is present, a transimination reaction takes place in which it becomes covalently bound to PLP, forming an external aldimine (Aex-Ser). There are two parts to the reaction in the β-active site, a β-elimination and then a β-addition, which result in the tryptophan product covalently bonded to the PLP cofactor. From here, Aex-Trp undergoes a transimination reaction to form one molecule of tryptophan and Lys87 becomes covalently bonded to the PLP cofactor.
Step 1. In the α-active site there is a proton transfer from Glu49 to IGP via a water molecule. The substrate is held by a network of hydrogen bonds.
Step 2. The anionic Glu49 abstracts a proton from the intermediate via a water molecule. This triggers C-C bond cleavage to give indole and G3P. The indole molecule is transferred to the β-active site of the enzyme via a tunnel. G3P remains in the α-subunit until the enzyme conformation changes to an open state.
Step 3. In the β-active site, in the presence of the L-Ser substrate, a transimination reaction takes place in which the PLP cofactor is covalently bound to the substrate, forming an external aldimine (Aex-Ser). This step has not been studied in this enzyme but is shown here in a similar fashion to other PLP transamination reactions (see M-CSA ID: 66, for example).
Step 4. Lys87 is eliminated from the covalent intermediate, leading to the formation of an external aldimine (Aex-Ser).
Step 5. Abstraction of a proton from Aex-Ser by Lys87 forms a quinonoid intermediate.
Step 6. The anionic intermediate is stabilised by the conjugated pi system provided by the PLP cofactor. Following dihedral rotation to align the hydroxyl group with Lys87, there is a proton transfer from Lys87 to the intermediate. Another intermediate is formed and a water molecule is released. Overall a C-C double bond forms.
Step 7. The indole molecule reaches the β-active site and is well aligned to react with the intermediate, forming a Trp quinonoid intermediate.
Step 8. Proton transfer to Lys87, forming a third Trp quinonoid reaction intermediate.
Step 9. Proton transfer from Lys87 to the intermediate forming the tryptophan product covalently bonded to the PLP cofactor.
Step 10. Aex-Trp undergoes a transamination reaction starting with a nucleophilic attack of Lys87 on the PLP cofactor.
Step 11. The transamination reaction is completed to restore the Lys87 double bond to the PLP cofactor and produce a free tryptophan residue.
Chemical components: bimolecular nucleophilic addition, inferred reaction step, native state of enzyme regenerated, overall product formed, bimolecular electrophilic addition, proton transfer, unimolecular elimination by the conjugate base, tautomerisation (not keto-enol), atom stereo change, cofactor used, heterolysis, overall reactant used, intermediate formation, rate-determining step, intramolecular elimination, aromatic unimolecular elimination by the conjugate base
References: Tryptophan synthase: a mine for enzymologists (PMID:19387555); pH Dependence of Tryptophan Synthase Catalytic Mechanism: I. THE FIRST STAGE, THE -ELIMINATION REACTION (PMID:15117965); Tryptophan synthase: the workings of a channeling nanomachine (PMID:18486479); Catalytic Mechanism of the Tryptophan Synthase 2 2 Complex: EFFECTS OF pH, ISOTOPIC SUBSTITUTION, AND ALLOSTERIC LIGANDS (PMID:10531312); Crystallographic Studies of Phosphonate-Based α-Reaction Transition-State Analogues Complexed to Tryptophan Synthase†,‡ (PMID:10504236); Catalytic roles of βLys87 in tryptophan synthase: 15N solid state NMR studies (PMID:25688830); Protonation states and catalysis: Molecular dynamics studies of intermediates in tryptophan synthase (PMID:26013176); Protonation States of the Tryptophan Synthase Internal Aldimine Active Site from Solid-State NMR Spectroscopy: Direct Observation of the Protonated Schiff Base Linkage to Pyridoxal-5′-Phosphate (PMID:25148001); X-ray and NMR Crystallography in an Enzyme Active Site: The Indoline Quinonoid Intermediate in Tryptophan Synthase (PMID:21142052); Three-dimensional structure of the tryptophan synthase alpha 2 beta 2 multienzyme complex from Salmonella typhimurium. (PMID:3053720); Loop Closure and Intersubunit Communication in Tryptophan Synthase†,‡ (PMID:9548921); Allosteric Communication in the Tryptophan Synthase Bienzyme Complex: Roles of the β-Subunit Aspartate 305−Arginine 141 Salt Bridge (PMID:12820890); doi:10.1002/cctc.201901505
